Reactive Oxygen Species in Inflammation and Tissue Injury
Reactive Oxygen Species in Inflammation and Tissue Injury. Manish Mittal, et al. Antioxid Redox Signal. 2014 Mar 1;20(7):1126-1167. PMC3929010, FIG. 10.

Signaling mechanisms of ROS-mediated increase in leukocyte migration and junctional permeability. During neutrophil migration, clustering of ICAM-1 by integrins leads to the activation of Rac, which induces intracellular ROS generation by NADPH oxidases. Increased ROS generation activates tyrosine kinase activity of c-Src and PYK2, which phosphorylates VE-cadherin at Y645, Y658, Y731, and Y733. The phosphorylation of these residues destabilizes the AJs by preventing interactions with the cytoplasmic proteins such as beta catenin and p120 catenin. Increased ROS enhances the expression of P-selectin on the endothelium by enabling secretion from Weibel–Palade bodies (WPB). In addition, ROS is known to activate NF-κB, which induces the expression of cell adhesion molecules such as ICAM-1, VCAM-1, and E-selectin; enhances neutrophil binding on the endothelium; and increases paracellular migration. Acute exposure of pro-inflammatory factors such as thrombin, lipopolysaccharide (LPS), and VEGF trigger NOX-mediated ROS formation and PLC-γ/cADPR activation, which resulted in an increase of [Ca2+]i by TRPC/TRPM. Increase in [Ca2+]i activates calmodulin and kinases, which, in turn, modified constituents of AJs and reorganized actin cytoskeleton and resulted in junction disassembly. Agonist-mediated ROS formation also induces transcription of pro-inflammatory genes by canonical NFκB pathway. ROS are also involved in activation of different kinases, including c-Src, PYK2, FAK, and PKC, and thus induce phosphorylation of AJ proteins and destabilize AJs. E-Sln, E-Selectin; P-Sln, P-Selectin; WPB, Weibel-Palade bodies; CaM, calmodulin; cADPR, cyclic ADP Ribose; DAG, diacylglycerol; FAK, focal adhesion kinase; GPCR, G protein coupled receptor; MLCK, myosin light-chain kinase; PLC, phospho lipase C; PKC, protein Kinase C; PYK2, protein tyrosine kinase; RTK, receptor tyrosine kinase; TRPC/M, transient receptor potential canonical/melastatin channel; TLR, toll-like receptor. To see this illustration in color, the reader is referred to the web version of this article at www.liebertpub.com/ars

Automatic matches of the figure's words to Homo sapiens gene names (unchecked): CXCL8, ICAM1, VCAM1, CAT
